Regulog: ClgR - Corynebacteriaceae
Species: Corynebacteriaceae
Database: RegPrecise 3
Biological process: Proteolysis
Effector: DNA damage
Regulator family: XRE
Regulator type: Transcription factor
Regulation mode: activator
Genomes: Corynebacterium efficiens YS-314 (8 genes); Corynebacterium glutamicum ATCC 13032 (9 genes); Corynebacterium diphtheriae NCTC 13129 (7 genes); Corynebacterium jeikeium K411 (7 genes); Corynebacterium urealyticum DSM 7109 (5 genes); Corynebacterium aurimucosum ATCC 700975 (6 genes); Corynebacterium amycolatum SK46 (5 genes); Corynebacterium kroppenstedtii DSM 44385 (3 genes)
Most common sites: GTTCGCTACAGGCGTAC, CAACGCTGTCAGCGAAC, GTAAGCCGAGAGCGAAC, GTTCGCTGACAGCGTTG, AAACGCTGTTAGCGAAC, GTTCGCTACCAGCGTTG

Regulated gene orthologs, most conserved first:
- clpC (Clp protease): 8 of 8 genomes (CE2529, cg2963, DIP1983, jk0299, cur_1684, cauri_2229, CORAM0001_1267, ckrop_0337)
- clpP1 (Clp protease (subunit 1)): 8 of 8 genomes (CE2312, cg2645, DIP1792, jk0544, cur_1380, cauri_1890, CORAM0001_0005, ckrop_1372)
- clpP2 (Clp protease (subunit 2)): 8 of 8 genomes (CE2311, cg2644, DIP1791, jk0545, cur_1379, cauri_1889, CORAM0001_0006, ckrop_1371)
- ylbL (Lon-like protease with PDZ domain): 7 of 8 genomes (CE0799, cg0893, DIP0730, jk1605, cur_0510, cauri_0706, CORAM0001_1222)
- cg0892 (Conserved hypothetical protein): 7 of 8 genomes (CE0798, cg0892, DIP0729, jk1606, cur_0509, cauri_0705, CORAM0001_1223)
- cg0297 (Conserved hypothetical protein): 3 of 8 genomes (CE0210, cg0297, jk2011)
- recR (Recombination protein RecR): 3 of 8 genomes (CE0211, cg0298, jk2010)
- hflX (GTPase): 3 of 8 genomes (CE1833, cg2126, DIP1439)
- groL2 (Heat shock protein 60 family chaperone GroEL): 2 of 8 genomes (DIP2020, cauri_2263)
- ptrB (Prolyl oligopeptidase): 1 of 8 genomes (cg2873)
